cyclooctat-9-ene-5,7-diol,hydrogen-donor:oxygen oxidoreductase (18-hydroxylating)
KEGG reaction R12178

Equation:
Cyclooctat-9-ene-5,7-diol + Reduced acceptor + Oxygen <=> Cyclooctatin + Acceptor + H2O

Compounds:
* H2O (C00001, H2O)
* Oxygen (C00007, O2)
* Acceptor (C00028)
* Reduced acceptor (C00030)
* Cyclooctat-9-ene-5,7-diol (C21978, C20H34O2)
* Cyclooctatin (C21979, C20H34O3)

Substrate-product pairs:
* Cyclooctat-9-ene-5,7-diol / Cyclooctatin (RC03228)

Pathways:
* Biosynthesis of various other secondary metabolites (map00997)
* Metabolic pathways (map01100)
* Biosynthesis of secondary metabolites (map01110)

Modules:
* Cyclooctatin biosynthesis, dimethylallyl-PP + isopentenyl-PP => cyclooctatin (M00921)

Enzymes:
* cyclooctatin synthase (EC 1.14.99.62)

Orthologs:
* cyclooctatin synthase (cotB4, K22998)

Cross-references:
* RHEA: 56827
